Organism: Homo sapiens

Receptors in cell-cell communication lists:
MBP (Myelin basic protein): listed by Cellinker (via LIANA)
PRNP (Alternative prion protein): listed by Cellinker (via LIANA)

Ligand: CCR1
Protein name: C-C chemokine receptor type 1